Isopentenyl diphosphate biosynthesis via DXP pathway in Synechococcus sp. (strain JA-2-3B'a(2-13)) (Cyanobacteria bacterium Yellowstone B-Prime)

Class: Isoprenoid biosynthesis

Sub-pathway: isopentenyl diphosphate from 1-deoxy-D-xylulose 5-phosphate
Step 1 of 6: 1-deoxy-D-xylulose 5-phosphate reductoisomerase, gene dxr (CYB_1233), UniProt Q2JM39, EC 1.1.1.267
  1-deoxy-D-xylulose 5-phosphate + NADPH + H(+) => 2-C-methyl-D-erythritol 4-phosphate + NADP(+) [RHEA:13717]
  Cofactors: Mg(2+), Mn(2+)
  Function: Catalyzes the NADPH-dependent rearrangement and reduction of 1-deoxy-D-xylulose-5-phosphate (DXP) to 2-C-methyl-D-erythritol 4-phosphate (MEP).
  Evidence for the pathway: by sequence model
Step 3 of 6: 4-diphosphocytidyl-2-C-methyl-D-erythritol kinase, gene ispE (CYB_1390), UniProt Q2JLP6, EC 2.7.1.148
  4-CDP-2-C-methyl-D-erythritol + ATP = 4-CDP-2-C-methyl-D-erythritol 2-phosphate + ADP + H(+) [RHEA:18437]
  Evidence for the pathway: by sequence model
Step 4 of 6: 2-C-methyl-D-erythritol 2,4-cyclodiphosphate synthase, gene ispF (CYB_0783), UniProt Q2JNA9, EC 4.6.1.12
  4-CDP-2-C-methyl-D-erythritol 2-phosphate = 2-C-methyl-D-erythritol 2,4-cyclic diphosphate + CMP [RHEA:23864]
  Cofactors: a divalent metal cation
  Function: Involved in the biosynthesis of isopentenyl diphosphate (IPP) and dimethylallyl diphosphate (DMAPP), two major building blocks of isoprenoid compounds. Catalyzes the conversion of 4-diphosphocytidyl-2-C-methyl-D-erythritol 2-phosphate (CDP-ME2P) to 2-C-methyl-D-erythritol 2,4-cyclodiphosphate (ME-CPP) with a corresponding release of cytidine 5-monophosphate (CMP).
  Evidence for the pathway: by sequence model
Step 5 of 6: 4-hydroxy-3-methylbut-2-en-1-yl diphosphate synthase (ferredoxin), gene ispG (CYB_0121), UniProt Q2JPZ9, EC 1.17.7.1
  (2E)-4-hydroxy-3-methylbut-2-enyl diphosphate + 2 oxidized [2Fe-2S]-[ferredoxin] + H2O = 2-C-methyl-D-erythritol 2,4-cyclic diphosphate + 2 reduced [2Fe-2S]-[ferredoxin] + H(+) [RHEA:26119]
  Cofactors: [4Fe-4S] cluster
  Function: Converts 2C-methyl-D-erythritol 2,4-cyclodiphosphate (ME-2,4cPP) into 1-hydroxy-2-methyl-2-(E)-butenyl 4-diphosphate.
  Evidence for the pathway: by sequence model
